Budesonide
Ovis aries, Comparative Toxicogenomics Database, MeSH D019819

Budesonide binds to protein:
- PGR (PMID 16507850)
